# Mutation-caused aberrant PSEN1 to ATF6-mediated transcription
KEGG network element N01016, Homo sapiens
Type: Variant

[Definition]
PSEN1* -| ATF6 => (DDIT3,XBP1)

[Steps]
1) PSEN1* inhibits ATF6.
2) ATF6 induces expression of (DDIT3,XBP1).

[Variants]
- 5663v1 (PSEN1*)  PSEN1 mutation

[Genes]
- PSEN1; presenilin 1 (GeneID 5663)
- ATF6; activating transcription factor 6 (GeneID 22926)
- DDIT3; DNA damage inducible transcript 3 (GeneID 1649)
- XBP1; X-box binding protein 1 (GeneID 7494)

[Network maps]
- Unfolded protein response (nt06534)
- Alzheimer disease (nt06460)
- Pathways of neurodegeneration (nt06466)

[Pathways]
- Alzheimer disease (hsa05010)

[Diseases]
- Alzheimer disease (H00056)

[References]
- Katayama T et al. Disturbed activation of endoplasmic reticulum stress transducers by familial Alzheimer's disease-linked presenilin-1 mutations. J Biol Chem 276:43446-54 (2001) doi:10.1074/jbc.M104096200
- Katayama T et al. Induction of neuronal death by ER stress in Alzheimer's disease. J Chem Neuroanat 28:67-78 (2004) doi:10.1016/j.jchemneu.2003.12.004
